sn-3-(O-farnesylgeranyl)glycerol 1-phosphate (cpd47859) in ModelSEED biochemistry

formula C28H47O6P, charge -2, mass 510.649; SMILES CC(C)=CCC/C(C)=C/CC/C(C)=C/CC/C(C)=C/CC/C(C)=C/COC[C@H](O)COP(=O)([O-])[O-]; InChIKey LZZUUYIZXZJJAK-HLBVBGQJSA-L

Synonyms: 3-(O-farnesylgeranyl)-sn-glycerol 1-phosphate; 3-(Ooctaprenyl)-sn-glycerol 1-phosphate; FGGP

MetaCyc CPD-25552

Formed in:
- pendp + DL-Glyceryl 1-phosphate <=> PPi + sn-3-(O-farnesylgeranyl)glycerol 1-phosphate (rxn58066)
Consumed in:
- pendp + sn-3-(O-farnesylgeranyl)glycerol 1-phosphate <=> PPi + 2,3-bis-O-geranylfarnesyl-sn-glycerol 1-phosphate (rxn59583)